One subsystem of iCstr1116FB23 (BioModels MODEL2304270004), a genome-scale metabolic model of Corynebacterium striatum: 2 reactions and 2 genes.

1. UTP-glucose-1-phosphate uridylyltransferase (irreversible), EC 2.7.7.64, 2.7.7.9
   D-Glucose 1-phosphate + H+ + UTP → Diphosphate + UDPglucose  (default)
   Genes: I6I73_03550

2. Ribulose 5-phosphate 3-epimerase, EC 5.1.3.1
   D-Ribulose 5-phosphate ⇌ D-Xylulose 5-phosphate  (default)
   Genes: I6I73_01735

Subsystem: Pentose and glucuronate interconversions